MNXR154818: reaction in the MetaNetX namespace

Reaction: ATP = ADP + phosphate
Not balanced or not checked.

The same reaction in each source database:
- BiGG ATPB: ADP C10H12N5O10P2 + Phosphate = ATP C10H12N5O13P3
